Pradefovir mesylate (USAN)
KEGG drug D05588

Properties
  Formula: C17H19ClN5O4P. CH4SO3
  Exact mass: 519.0744
  Mol weight: 519.90

Efficacy
  Antiviral, Reverse transcriptase inhibitor

Targets
  HBV reverse transcriptase

Pathways of the targets
  Viral genome structure (ko03230)
  Viral replication (ko03240)
  Hepatitis B (ko05161)

Classification
  Antimicrobials > Antivirals > Genome replication inhibitor > HBV reverse transcriptase inhibitor

Comment
  Active form of prodrug: Adefovir

Cross-references
  CAS: 625095-61-6
  PubChem: 47207251
  LigandBox: D05588
